Pathway figure: Targeting cell cycle arrest in breast cancer by phytochemicals from Caryto urens L. fruit ethyl acetate fraction: in silico and in vitro validation
Paper: Targeting cell cycle arrest in breast cancer by phytochemicals from Caryto urens L. fruit ethyl acetate fraction: in silico and in vitro validation. Ghanshyam Parmar, et al. J Ayurveda Integr Med. 2025;16(2). PMC11932863, F6
Candidate Homo sapiens genes, from OCR of the figure and alias matching: ATRX, DDX11, ESCO1, ESCO2, SMC3, NIPBL, RAD21, MAU2, STAG1, STAG2, WAPL, CDK1, SGO1, SMAD2, SMAD4, MDM2, SKP2, TRIP13, KNL1, BUB1, BUB3, CDC20, PCNA, CDK2, CDK7, TICRR, MTBP, MYT1, CDC45, CD6, CDT1, DBF4, APC, CDC14B

Caption: Cell cycle pathway highlighted with red colour with the targeted genes
